Protein complexes predicted from mass spectrometry experiments, hu.MAP 3.0, confidence level 6 of 6 (1 is the highest)
Organism: Homo sapiens

Complex 11799.1: ZC3HC1, TPPP3, RNF39
Complex 11800.1: PRPH2, AQP2, RAB9B
Complex 11801.1: SLC22A23, TSPAN15, HRH1, FZD5, OCIAD2, TMT1B, TSPAN14, RIN3, TMEM54, TLCD1, DMAC1, SPRY4, SNX25, ADGRE2, FZD4
Complex 11802.1: CHST13, PLA2G3, MGAT4C, PCSK1N
Complex 11803.1: CALB1, TMF1, GRIPAP1
Complex 11804.1: PKD2, FAM3D, PKD2L2
Complex 11805.1: NPEPPS, LRRC8E, LRRC8B, LRRC8D, LRRC8A, LRRC8C
Complex 11806.1: PGRMC1, CYP2B6, PTPRCAP, CYP2U1
Complex 11807.1: HACD1, ABCC3, SLC22A5, CLDN7, HTR2C, EIF2D, GPR12, SLC18A2, TMEM115, GPR50, PIGW, SLC22A9, ORMDL3, SLC35G2, SLC2A12, AQP3, SLC25A28, SLC49A4, RAB5IF, SLC22A4, TMEM242, PAQR5, ORMDL1
Complex 11808.1: FRMD5, NRCAM, BOK, IRAG1
Complex 11809.1: CREM, TUFT1, CYTH4
Complex 11810.1: LRCH4, LRCH2, ISM2, DOCK8, DOCK6, LRCH1
Complex 11811.1: CAV2, GOLT1A, TMEM147
Complex 11812.1: PCDH17, FCGR1A, PCDH12
Complex 11813.1: OR7A17, LYSMD3, RNF183, LIMA1
Complex 11814.1: H2BW1, NAP1L3, NAP1L2
Complex 11815.1: MYL4, OSBPL11
Complex 11816.1: FRK, PCBP1, PCBP2
Complex 11817.1: TMEM94, RGS9BP
Complex 11818.1: DCN, KLHL17, KLHL3
Complex 11819.1: ANXA3, CADPS2, GNG8
Complex 11820.1: GAS6, HENMT1, WFDC11, SUN3, MTHFD2L
Complex 11821.1: PPIC, CD200R1, LY9
Complex 11822.1: HSD17B1, AFAP1L1, FEZ1, SELENOS, KLHDC2
Complex 11823.1: NT5C2, SF1, MAVS, HSPBP1
Complex 11824.1: SCYL3, HDAC11, RSRC1
Complex 11825.1: ERCC1, XPA, ERCC4
Complex 11826.1: SOWAHB, DDTL, LZTS3, DIAPH1, DCAF7, TROAP, DYRK1A, LPIN1, SOWAHA, PCGF3, SOWAHC, C10orf71, PCGF5, RNF169, AUTS2, LPIN2, ZNF503, FANCD2OS, LPIN3, HIPK2, C16orf95, ZNF703, FBRS, FBRSL1, FAM53C, DYRK1B, RAD54L2
Complex 11827.1: HOXB3, NFYA, NFYB, ARF3, NFYC, DDX60
Complex 11828.1: DCTN3, CRYAA, N4BP2L1, FAM89B, NYNRIN
Complex 11829.1: UBE4B, OR2G6, UBL7
Complex 11830.1: TNNI2, RFTN2
Complex 11831.1: IDE, SAXO4, DCANP1
Complex 11832.1: MCM3, MCM4, MCM5, MCM7, MCM2, MCM6, GINS1, GINS4, GINS3, MCMBP, TIPIN, CLSPN, TIMELESS, GINS2, CDIN1
Complex 11833.1: ZFPL1, FZD2, SLC39A12, MISO1, SYNE4, TMEM143, APH1A, B3GALT6, PITPNM3
Complex 11834.1: KRT18, HIRA, CHAF1A, PAN2, PAN3, UBN2, TLK2, CDAN1, UBN1, ASF1B, CADPS, ASF1A, CDIN1, CABIN1
Complex 11835.1: BSDC1, SERPINB13
Complex 11836.1: BCL2L12, KLK4
Complex 11837.1: KCNJ10, KCNJ11, TRPM8
Complex 11838.1: KHNYN, TKT, AASDH, GREB1, C9orf72, WDR41
